MNXR130346: reaction in the MetaNetX namespace

Reaction: Neomycin B phosphate (MNXM168671) + ADP (MNXM40333) = ATP (MNXM3) + neomycin B (MNXM95425)
Not balanced or not checked.
Compounds:
- Neomycin B phosphate (MNXM168671; sabiorkM:26310)
- ADP (MNXM40333; chebi:456216), C10H12N5O10P2, charge -3, SMILES NC1=NC=NC2=C1N=CN2[C@@H]1O[C@H](COP(=O)([O-])OP(=O)([O-])[O-])[C@@H](O)[C@H]1O
- ATP (MNXM3; chebi:30616), C10H12N5O13P3, charge -4, SMILES NC1=NC=NC2=C1N=CN2[C@@H]1O[C@H](COP(=O)([O-])OP(=O)([O-])OP(=O)([O-])[O-])[C@@H](O)[C@H]1O
- neomycin B (MNXM95425; chebi:87835), C23H52N6O13, charge 6, SMILES [NH3+]C[C@@H]1O[C@H](O[C@H]2[C@@H](O)[C@H](O[C@@H]3[C@@H](O)[C@H]([NH3+])C[C@H]([NH3+])[C@H]3O[C@H]3O[C@H](C[NH3+])[C@@H](O)[C@H](O)[C@H]3[NH3+])O[C@@H]2CO)[C@H]([NH3+])[C@@H](O)[C@@H]1O
EC numbers: 2.7.1

The same reaction in each source database:
- SABIO-RK 11248: ATP + Neomycin B = ADP + Neomycin B phosphate
